MONOMER-12974 (cpd27476) in ModelSEED biochemistry

Synonyms: an NS5A protein; non structural protein 5A

MetaCyc MONOMER-12974

Formed in:
- MONOMER-12970 <=> MONOMER-12971 + MONOMER-12972 + MONOMER-12973 + MONOMER-12974 + MONOMER-12975 (rxn18084, EC 3.4.21.113)
- H2O + MONOMER-12970 <=> MONOMER-12971 + MONOMER-12972 + MONOMER-12973 + MONOMER-12974 + MONOMER-12975 (rxn48143, EC 3.4.21.113)